Organism: Homo sapiens
Source: PhosphoSitePlus disease-associated sites

Proteins with other changes (1):
- GJA4 (gap junction protein alpha 4): P319-p mutation of site; PMID 10728596

Disease: angiosarcoma
